Compound: 5-Hydroxyanthranilate
KEGG compound C22371

Properties:
  Formula: C7H7NO3
  Exact mass: 153.0426
  Mol weight: 153.14

Reactions:
  p-Coumaroyl-CoA + 5-Hydroxyanthranilate <=> Avenanthramide A + CoA (R12736, EC 2.3.1.302)
  Caffeoyl-CoA + 5-Hydroxyanthranilate <=> Avenanthramide C + CoA (R12737, EC 2.3.1.302)

Cross-references:
  CAS: 394-31-0
  PubChem: 497619731
